OptFlux repository model iAbaylyiV4: Reactions with no subsystem (part 1 of 2)
Organism: Acinetobacter baylyi ADP1
259 reactions and 176 genes.

- h2o + atp -> phosphate + h+ + adp in the cytosol. atp maintenance requirement, no gene assigned.
- s-adenosyl-l-methionine + 2-octaprenyl-3-methyl-5-hydroxy-6-methoxy-1,4-benzoquinone -> ubiquinone(40) + s-adenosyl-homocysteine in the cytosol. 3-demethylubiquinone-9 3-o-methyltransferase, encoded by ubiG [ACIAD0044].
- o2 + 1-octanal + fmnh2 -> fmn + octanoate + h2o in the cytosol. octanal monooxygenase (fmn-linked), encoded by ACIAD_RS08440 [ACIAD1830].
- 0.07 fad + 0.07 fmn + 0.08 undecaprenyl diphosphate + 0.08 protoheme + 0.08 s-adenosyl-l-methionine + 0.08 thiamine-pyrophosphate + 0.08 pyridoxal 5'-phosphate + 0.07 nadp + 0.08 ubiquinone(40) + 0.08 siroheme + 0.07 nad + 0.08 CoA + 0.08 thf -> 0.61 generic cofactor molecule (mass) in the cytosol. cofactor assembly, no gene assigned.
- 0.003 generic lipopolysaccharides (mass) [cytosol] + 0.2 generic rna (mass) [cytosol] + 0.028 generic peptidoglycan (mass) [extraorganism] + 0.032 generic dna (mass) [cytosol] + 0.002 triacylglycerol (mass) [cytosol] + 0.041 generic phospholipid (mass) [cytosol] + 0.032 generic cofactor molecule (mass) [cytosol] + 0.633 generic protein (mass) [cytosol] + 0.006 generic wax esters (mass) [cytosol] + 0.002 generic fatty acid chain for free molecules (mass) [cytosol] + 40 h2o [cytosol] + 0.021 generic free polysaccharide (mass) [cytosol] + 40 atp [cytosol] -> 40 phosphate [cytosol] + 40 adp [cytosol]. overall biomass assembly, no gene assigned.
- fmnh2 + nad <-> fmn + nadh in the cytosol. fmn reductase, encoded by msuE [ACIAD3470].
- l-cysteine + o-acetyl-l-homoserine -> acetate + cystathionine in the cytosol. o-acylhomoserine sulfhydrylase, encoded by ACIAD_RS10585 [ACIAD2314].
- ctp + 2-c-methyl-d-erythritol-4-phosphate -> 4-diphosphocytidyl-2-c-methylerythritol + pyrophosphate in the cytosol. 2-c-methyl-d-erythritol 4-phosphate cytidylyltransferase, encoded by ispD [ACIAD1999].
- 4-diphosphocytidyl-2-c-methylerythritol + atp -> 4-diphosphocytidyl-2-c-methylerythritol 2-phosphate + adp in the cytosol. 4-diphosphocytidyl-2-c-methyl-d-erythritol kinase, encoded by ispE [ACIAD2903].
- h2o + coumaroyl-coa <-> 4-hydroxyphenyl-beta-hydroxypropionyl-coa in the cytosol. coumaryl-coa lyase, encoded by ACIAD_RS07960 [ACIAD1726].
- 4-hydroxyphenyl-beta-hydroxypropionyl-coa <-> 4-hydroxybenzaldehyde + acetyl-coa in the cytosol. 4-hydroxyphenyl-beta-hydroxypropionyl-coa lyase, encoded by ACIAD_RS07960 [ACIAD1726].
- 4-hydroxybenzyl alcohol + nad <-> 4-hydroxybenzaldehyde + nadh in the cytosol. 4-hydroxy-benzyl-alcohol dehydrogenase, encoded by areB [ACIAD1429] or ACIAD_RS07235 [ACIAD1578].
- cis-3-oxooctadec-9-enoyl-coa + CoA <-> cis-hexadec-7-enoyl-coa + acetyl-coa in the cytosol. 3oxoacyl-coa thiolase (c18:1(c9)), encoded by fadA [ACIAD0334] or pcaF [ACIAD1450] or pcaF [ACIAD1706] or ACIAD_RS09100 [ACIAD1977] or ACIAD_RS07780 [ACIAD1689] or ACIAD_RS13495 [ACIAD2988] or ACIAD_RS07195 [ACIAD1569].
- 3,4-dihydroxyphenyl-beta-hydroxypropionyl-coa <-> protocatechualdehyde + acetyl-coa in the cytosol. 3,4-dihydroxyphenyl-beta-hydroxypropionyl-coa lyase, encoded by ACIAD_RS07960 [ACIAD1726].
- 3-oxotetradecanoyl-coa + CoA <-> dodecanoyl-coa + acetyl-coa in the cytosol. 3oxoacyl-coa thiolase (c14:0), encoded by fadA [ACIAD0334] or pcaF [ACIAD1450] or pcaF [ACIAD1706] or ACIAD_RS09100 [ACIAD1977] or ACIAD_RS07780 [ACIAD1689] or ACIAD_RS13495 [ACIAD2988] or ACIAD_RS07195 [ACIAD1569].
- 7-carboxy-3-oxoheptanoyl-coa + CoA <-> 5-carboxypentanoyl-coa + acetyl-coa in the cytosol. dicarboxylate 3oxoacyl-coa thiolase (c8:0), encoded by ACIAD_RS07780 [ACIAD1689].
- 3-oxododecanoyl-coa + CoA <-> decanoyl-coa + acetyl-coa in the cytosol. 3oxoacyl-coa thiolase (c12:0), encoded by fadA [ACIAD0334] or pcaF [ACIAD1450] or pcaF [ACIAD1706] or ACIAD_RS09100 [ACIAD1977] or ACIAD_RS07780 [ACIAD1689] or ACIAD_RS13495 [ACIAD2988] or ACIAD_RS07195 [ACIAD1569].
- 3-oxoxyhexanoyl-coa + CoA <-> butanoyl-coa + acetyl-coa in the cytosol. 3oxoacyl-coa thiolase (c6:0), encoded by fadA [ACIAD0334] or pcaF [ACIAD1450] or pcaF [ACIAD1706] or ACIAD_RS09100 [ACIAD1977] or ACIAD_RS07780 [ACIAD1689] or ACIAD_RS13495 [ACIAD2988] or ACIAD_RS07195 [ACIAD1569].
- CoA + 3-oxopentanoyl-coa <-> propionyl-coa + acetyl-coa in the cytosol. 3oxoacyl-coa thiolase (c5:0), encoded by fadA [ACIAD0334] or pcaF [ACIAD1450] or pcaF [ACIAD1706] or ACIAD_RS09100 [ACIAD1977] or ACIAD_RS07780 [ACIAD1689] or ACIAD_RS13495 [ACIAD2988] or ACIAD_RS07195 [ACIAD1569].
- glucosamine-1p + acetyl-coa -> CoA + n-acetyl-glucosamine-1-phosphate in the cytosol. glucosamine-1-phosphate N-acetyltransferase, encoded by glmU [ACIAD3575].
- cis-3-oxotetradec-4-enoyl-coa + CoA <-> cis-dodec-3-enoyl-coa + acetyl-coa in the cytosol. 3oxoacyl-coa thiolase (c14:1(c5)), encoded by fadA [ACIAD0334] or pcaF [ACIAD1450] or pcaF [ACIAD1706] or ACIAD_RS09100 [ACIAD1977] or ACIAD_RS07780 [ACIAD1689] or ACIAD_RS13495 [ACIAD2988] or ACIAD_RS07195 [ACIAD1569].
- 3-oxodecanoyl-coa + CoA <-> octanoyl-coa + acetyl-coa in the cytosol. 3oxoacyl-coa thiolase (c10:0), encoded by fadA [ACIAD0334] or pcaF [ACIAD1450] or pcaF [ACIAD1706] or ACIAD_RS09100 [ACIAD1977] or ACIAD_RS07780 [ACIAD1689] or ACIAD_RS13495 [ACIAD2988] or ACIAD_RS07195 [ACIAD1569].
- 3-oxooctanoyl-coa + CoA <-> hexanoyl-coa + acetyl-coa in the cytosol. 3oxoacyl-coa thiolase (c8:0), encoded by fadA [ACIAD0334] or pcaF [ACIAD1450] or pcaF [ACIAD1706] or ACIAD_RS09100 [ACIAD1977] or ACIAD_RS07780 [ACIAD1689] or ACIAD_RS13495 [ACIAD2988] or ACIAD_RS07195 [ACIAD1569].
- trans-3-oxohex-4-enoyl-coa + CoA <-> crotonyl-coa + acetyl-coa in the cytosol. 3oxoacyl-coa thiolase (c6:1(c4)), encoded by fadA [ACIAD0334] or pcaF [ACIAD1450] or pcaF [ACIAD1706] or ACIAD_RS09100 [ACIAD1977] or ACIAD_RS07780 [ACIAD1689] or ACIAD_RS13495 [ACIAD2988] or ACIAD_RS07195 [ACIAD1569].
- CoA + 3-oxotetradecanoyl-coa <-> glutaryl-coa + acetyl-coa in the cytosol. dicarboxylate 3oxoacyl-coa thiolase (c7:0), encoded by ACIAD_RS07780 [ACIAD1689].
- 3-oxooctadecanoyl-coa + CoA <-> hexadecanoyl-coa + acetyl-coa in the cytosol. 3oxoacyl-coa thiolase (c18:0), encoded by fadA [ACIAD0334] or pcaF [ACIAD1450] or pcaF [ACIAD1706] or ACIAD_RS09100 [ACIAD1977] or ACIAD_RS07780 [ACIAD1689] or ACIAD_RS13495 [ACIAD2988] or ACIAD_RS07195 [ACIAD1569].
- 9-carboxy-3-oxononanoyl-coa + CoA <-> acetyl-coa + 7-carboxyheptanoyl-coa in the cytosol. dicarboxylate 3oxoacyl-coa thiolase (c10:0), encoded by ACIAD_RS07780 [ACIAD1689].
- CoA + cis-3-oxohexadec-7-enoyl-coa <-> cis-tetradec-4-enoyl-coa + acetyl-coa in the cytosol. 3oxoacyl-coa thiolase (c16:1(c7)), encoded by fadA [ACIAD0334] or pcaF [ACIAD1450] or pcaF [ACIAD1706] or ACIAD_RS09100 [ACIAD1977] or ACIAD_RS07780 [ACIAD1689] or ACIAD_RS13495 [ACIAD2988] or ACIAD_RS07195 [ACIAD1569].
- CoA + 4-carboxy-3-oxobutanoyl-coa <-> malonyl-coa + acetyl-coa in the cytosol. dicarboxylate 3oxoacyl-coa thiolase (c5:0), encoded by ACIAD_RS07780 [ACIAD1689].
- h2o + cis-tetradec-4-enoyl-coa -> cis-tetradec-4-enoate + CoA in the cytosol. acyl-coa thiolase (c14:1(c5)), encoded by ACIAD_RS01595 [ACIAD0341] or ACIAD_RS14650 [ACIAD3231] or ACIAD_RS04715 [ACIAD1023].
- cis-tetradec-4-enoate + CoA + atp -> amp + pyrophosphate + cis-tetradec-4-enoyl-coa in the cytosol. acyl coa transferase (c14:1(c5)), encoded by ACIAD_RS08385 [ACIAD1818] or ACIAD_RS01110 [ACIAD0235] or ACIAD_RS07950 [ACIAD1724] or ACIAD_RS09665 [ACIAD2106].
- fad + cis-tetradec-4-enoyl-coa -> trans,cis-tetradec-2,4-enoyl-coa + fadh2 in the cytosol. acyl-coa dehydrogenase (c14:1(c5)), encoded by ACIAD_RS02080 [ACIAD0452] or ACIAD_RS14785 [ACIAD3262] or ACIAD_RS11520 [ACIAD2537] or ACIAD_RS10420 [ACIAD2277] or ACIAD_RS08685 [ACIAD1886] or ACIAD_RS08400 [ACIAD1821] or ACIAD_RS08390 [ACIAD1819] or ACIAD_RS07835 [ACIAD1700] or ACIAD_RS07800 [ACIAD1693] or ACIAD_RS07375 [ACIAD1607] or ACIAD_RS06525 [ACIAD1413] or ACIAD_RS02840 [ACIAD0623] or ACIAD_RS02845 [ACIAD0624] or ACIAD_RS01980 [ACIAD0428] or ACIAD_RS01975 [ACIAD0427] or ACIAD_RS07945 [ACIAD1723] or ACIAD_RS10200 [ACIAD2226] or ACIAD_RS14455 [ACIAD3191] or ACIAD_RS07180 [ACIAD1566].
- trans,cis-tetradec-2,4-enoyl-coa + h2o -> cis-3-hydroxytetradec-4-enoyl-coa in the cytosol. enoyl-coa hydratase (c14:1(c5)), encoded by ACIAD_RS07795 [ACIAD1692] or ACIAD_RS07960 [ACIAD1726] or ACIAD_RS08395 [ACIAD1820] or ACIAD_RS08435 [ACIAD1829] or ACIAD_RS10750 [ACIAD2351] or ACIAD_RS13895 [ACIAD3073] or ACIAD_RS07385 [ACIAD1609] or fadB [ACIAD0335] or ACIAD_RS07380 [ACIAD1608] or ACIAD_RS07840 [ACIAD1701] or ACIAD_RS07175 [ACIAD1565] or ACIAD_RS11040 [ACIAD2416].
- cis-3-hydroxytetradec-4-enoyl-coa + nad -> cis-3-oxotetradec-4-enoyl-coa + nadh in the cytosol. hydroxyacyl-coa dehydrogenase (c14:1(c5)), encoded by fadB [ACIAD0335] or ACIAD_RS07175 [ACIAD1565] or ACIAD_RS11040 [ACIAD2416].
- fad + 7-carboxyheptanoyl-coa -> trans-7-carboxyhept-2-enoyl-coa + fadh2 in the cytosol. dicarboxylate acyl-coa dehydrogenase (c8:0), encoded by ACIAD_RS07800 [ACIAD1693].
- trans-7-carboxyhept-2-enoyl-coa + h2o -> 7-carboxy-3-hydroxyheptanoyl-coa in the cytosol. dicarboxylate enoyl-coa hydratase (c8:0), encoded by ACIAD_RS07795 [ACIAD1692].
- 7-carboxy-3-hydroxyheptanoyl-coa + nad -> nadh + 7-carboxy-3-oxoheptanoyl-coa in the cytosol. dicarboxylate hydroxyacyl-coa dehydrogenase (c8:0), encoded by ACIAD_RS07785 [ACIAD1690].
- fad + hexadecanoyl-coa -> trans-hexadec-2-enoyl-coa + fadh2 in the cytosol. acyl-coa dehydrogenase (c16:0), encoded by ACIAD_RS02080 [ACIAD0452] or ACIAD_RS14785 [ACIAD3262] or ACIAD_RS11520 [ACIAD2537] or ACIAD_RS10420 [ACIAD2277] or ACIAD_RS08685 [ACIAD1886] or ACIAD_RS08400 [ACIAD1821] or ACIAD_RS08390 [ACIAD1819] or ACIAD_RS07835 [ACIAD1700] or ACIAD_RS07800 [ACIAD1693] or ACIAD_RS07375 [ACIAD1607] or ACIAD_RS06525 [ACIAD1413] or ACIAD_RS02840 [ACIAD0623] or ACIAD_RS02845 [ACIAD0624] or ACIAD_RS01980 [ACIAD0428] or ACIAD_RS01975 [ACIAD0427] or ACIAD_RS07945 [ACIAD1723] or ACIAD_RS10200 [ACIAD2226] or ACIAD_RS14455 [ACIAD3191] or ACIAD_RS07180 [ACIAD1566].
- trans-hexadec-2-enoyl-coa + h2o -> 3-hydroxyhexadecanoyl-coa in the cytosol. enoyl-coa hydratase (c16:0), encoded by ACIAD_RS07795 [ACIAD1692] or ACIAD_RS07960 [ACIAD1726] or ACIAD_RS08395 [ACIAD1820] or ACIAD_RS08435 [ACIAD1829] or ACIAD_RS10750 [ACIAD2351] or ACIAD_RS13895 [ACIAD3073] or ACIAD_RS07385 [ACIAD1609] or fadB [ACIAD0335] or ACIAD_RS07380 [ACIAD1608] or ACIAD_RS07840 [ACIAD1701] or ACIAD_RS07175 [ACIAD1565] or ACIAD_RS11040 [ACIAD2416].
- 3-hydroxyhexadecanoyl-coa + nad -> nadh + 3-oxohexadecanoyl-coa in the cytosol. hydroxyacyl-coa dehydrogenase (c16:0), encoded by fadB [ACIAD0335] or ACIAD_RS07175 [ACIAD1565] or ACIAD_RS11040 [ACIAD2416].
- 0.022 tetradecanoyl-coa + 0.052 cis-hexadec-7-enoyl-coa + 0.06 octadenoyl-coa + 0.149 cis-octadec-9-enoyl-coa + 0.717 hexadecanoyl-coa <-> generic acyl-coa in the cytosol. generic acyl-coa of triacylglycerol assembly, no gene assigned.
- 0.315 cis-hexadec-7-enoyl-coa + 0.445 cis-octadec-9-enoyl-coa + 0.24 hexadecanoyl-coa <-> generic acyl-coa in the cytosol. generic acyl-coa of wax assembly, no gene assigned.
- generic acyl-coa + generic acyl alcohol -> generic wax esters + CoA in the cytosol. wax ester synthase, encoded by dgaT [ACIAD0832].
- generic wax esters + h2o -> generic fatty acid chain coming from ester degradation + generic acyl alcohol in the cytosol. carboxylesterase, encoded by ACIAD_RS05205 [ACIAD1134] or ACIAD_RS16505 [ACIAD3648].
- 0.473 cis-octadec-9-enol + 0.475 cis-hexadec-7-enol + 0.052 hexadecanol <-> generic acyl alcohol in the cytosol. generic acyl-alcohol of wax assembly, no gene assigned.
- 0.24 hexadecanoate + 0.315 cis-hexadec-7-enoate + 0.445 cis-octadec-9-enoate <-> generic fatty acid chain coming from ester degradation in the cytosol. generic fatty acid of wax assembly, no gene assigned.
- generic wax esters <-> 0.5013 generic wax esters (mass) in the cytosol. conversion to ""mass"" metabolite of wax, no gene assigned.
- hexadecanoyl-coa + nadph <-> nadp + CoA + hexadecanal in the cytosol. fatty acyl-coa reductase (c16:0), encoded by ACIAD_RS15310 [ACIAD3383].
- hexadecanal + nadh <-> nad + hexadecanol in the cytosol. long chain aldehyde reductase (c16:0), no gene assigned.
- h2o + hexadecanoyl-coa -> hexadecanoate + CoA in the cytosol. acyl-coa thiolase (c16:0), encoded by ACIAD_RS01595 [ACIAD0341] or ACIAD_RS14650 [ACIAD3231] or ACIAD_RS04715 [ACIAD1023].
- hexadecanoate + CoA + atp -> amp + pyrophosphate + hexadecanoyl-coa in the cytosol. acyl coa transferase (c16:0), encoded by ACIAD_RS08385 [ACIAD1818] or ACIAD_RS01110 [ACIAD0235] or ACIAD_RS07950 [ACIAD1724] or ACIAD_RS09665 [ACIAD2106].
- 0.28 hexadecanoate + 0.574 cis-hexadec-7-enoate + 0.09 cis-octadec-9-enoate + 0.056 tetradecanoate <-> 0.2556 generic fatty acid chain for free molecules (mass) in the cytosol. generic free fatty acid assembly, no gene assigned.
- 0.717 hexadecanoate + 0.06 octadenoate + 0.052 cis-hexadec-7-enoate + 0.149 cis-octadec-9-enoate + 0.022 tetradecanoate <-> generic fatty acid chain of triacylglycerol in the cytosol. generic fatty acid of triacylglycerol assembly, no gene assigned.
- fad + glutaryl-coa -> crotonyl-coa + co2 + fadh2 in the cytosol. glutaryl-coa dehydrogenase (producing crotonyl-coa), encoded by ACIAD_RS07620 [ACIAD1660].
- crotonyl-coa + h2o <-> 3-hydroxybutyryl-coa in the cytosol. crotonyl-coa hydratase, encoded by fadB [ACIAD0335] or ACIAD_RS07795 [ACIAD1692] or ACIAD_RS07960 [ACIAD1726] or ACIAD_RS08395 [ACIAD1820] or ACIAD_RS08435 [ACIAD1829] or ACIAD_RS10750 [ACIAD2351] or ACIAD_RS13895 [ACIAD3073] or ACIAD_RS07385 [ACIAD1609] or ACIAD_RS07380 [ACIAD1608] or ACIAD_RS07840 [ACIAD1701].
- 3-hydroxybutyryl-coa + nad -> nadh + acetoacetyl-coa in the cytosol. 3-hydroxyacyl-coa dehydrogenase, encoded by fadB [ACIAD0335] or ACIAD_RS07175 [ACIAD1565] or ACIAD_RS11040 [ACIAD2416].
- fad + hexanoyl-coa -> trans-hex-2-enoyl-coa + fadh2 in the cytosol. acyl-coa dehydrogenase (c6:0), encoded by ACIAD_RS02080 [ACIAD0452] or ACIAD_RS14785 [ACIAD3262] or ACIAD_RS11520 [ACIAD2537] or ACIAD_RS10420 [ACIAD2277] or ACIAD_RS08685 [ACIAD1886] or ACIAD_RS08400 [ACIAD1821] or ACIAD_RS08390 [ACIAD1819] or ACIAD_RS07835 [ACIAD1700] or ACIAD_RS07800 [ACIAD1693] or ACIAD_RS07375 [ACIAD1607] or ACIAD_RS06525 [ACIAD1413] or ACIAD_RS02840 [ACIAD0623] or ACIAD_RS02845 [ACIAD0624] or ACIAD_RS01980 [ACIAD0428] or ACIAD_RS01975 [ACIAD0427] or ACIAD_RS07945 [ACIAD1723] or ACIAD_RS10200 [ACIAD2226] or ACIAD_RS14455 [ACIAD3191] or ACIAD_RS07180 [ACIAD1566].
- trans-hex-2-enoyl-coa + h2o -> 3-hydroxyhexanoyl-coa in the cytosol. enoyl-coa hydratase (c6:0), encoded by ACIAD_RS07795 [ACIAD1692] or ACIAD_RS07960 [ACIAD1726] or ACIAD_RS08395 [ACIAD1820] or ACIAD_RS08435 [ACIAD1829] or ACIAD_RS10750 [ACIAD2351] or ACIAD_RS13895 [ACIAD3073] or ACIAD_RS07385 [ACIAD1609] or fadB [ACIAD0335] or ACIAD_RS07380 [ACIAD1608] or ACIAD_RS07840 [ACIAD1701] or ACIAD_RS07175 [ACIAD1565] or ACIAD_RS11040 [ACIAD2416].
- 3-hydroxyhexanoyl-coa + nad -> 3-oxoxyhexanoyl-coa + nadh in the cytosol. hydroxyacyl-coa dehydrogenase (c6:0), encoded by fadB [ACIAD0335] or ACIAD_RS07175 [ACIAD1565] or ACIAD_RS11040 [ACIAD2416].
- hexanoyl-coa + h2o -> hexanoate + CoA in the cytosol. acyl-coa thiolase (c6:0), encoded by ACIAD_RS01595 [ACIAD0341] or ACIAD_RS14650 [ACIAD3231] or ACIAD_RS04715 [ACIAD1023].
- hexanoate + CoA + atp -> amp + hexanoyl-coa + pyrophosphate in the cytosol. acyl coa transferase (c6:0), encoded by ACIAD_RS08385 [ACIAD1818] or ACIAD_RS01110 [ACIAD0235] or ACIAD_RS07950 [ACIAD1724] or ACIAD_RS09665 [ACIAD2106].
- h2o + octanoyl-coa -> octanoate + CoA in the cytosol. acyl-coa thiolase (c8:0), encoded by ACIAD_RS01595 [ACIAD0341] or ACIAD_RS14650 [ACIAD3231] or ACIAD_RS04715 [ACIAD1023].
- fad + octanoyl-coa -> fadh2 + trans-octa-2-enoyl-coa in the cytosol. acyl-coa dehydrogenase (c8:0), encoded by ACIAD_RS02080 [ACIAD0452] or ACIAD_RS14785 [ACIAD3262] or ACIAD_RS11520 [ACIAD2537] or ACIAD_RS10420 [ACIAD2277] or ACIAD_RS08685 [ACIAD1886] or ACIAD_RS08400 [ACIAD1821] or ACIAD_RS08390 [ACIAD1819] or ACIAD_RS07835 [ACIAD1700] or ACIAD_RS07800 [ACIAD1693] or ACIAD_RS07375 [ACIAD1607] or ACIAD_RS06525 [ACIAD1413] or ACIAD_RS02840 [ACIAD0623] or ACIAD_RS02845 [ACIAD0624] or ACIAD_RS01980 [ACIAD0428] or ACIAD_RS01975 [ACIAD0427] or ACIAD_RS07945 [ACIAD1723] or ACIAD_RS10200 [ACIAD2226] or ACIAD_RS14455 [ACIAD3191] or ACIAD_RS07180 [ACIAD1566].
- trans-octa-2-enoyl-coa + h2o -> 3-hydroxyoctanoyl-coa in the cytosol. enoyl-coa hydratase (c8:0), encoded by ACIAD_RS07795 [ACIAD1692] or ACIAD_RS07960 [ACIAD1726] or ACIAD_RS08395 [ACIAD1820] or ACIAD_RS08435 [ACIAD1829] or ACIAD_RS10750 [ACIAD2351] or ACIAD_RS13895 [ACIAD3073] or ACIAD_RS07385 [ACIAD1609] or fadB [ACIAD0335] or ACIAD_RS07380 [ACIAD1608] or ACIAD_RS07840 [ACIAD1701] or ACIAD_RS07175 [ACIAD1565] or ACIAD_RS11040 [ACIAD2416].
- 3-hydroxyoctanoyl-coa + nad -> 3-oxooctanoyl-coa + nadh in the cytosol. hydroxyacyl-coa dehydrogenase (c8:0), encoded by fadB [ACIAD0335] or ACIAD_RS07175 [ACIAD1565] or ACIAD_RS11040 [ACIAD2416].
- decanoyl-coa + h2o -> decanoate + CoA in the cytosol. acyl-coa thiolase (c10:0), encoded by ACIAD_RS01595 [ACIAD0341] or ACIAD_RS14650 [ACIAD3231] or ACIAD_RS04715 [ACIAD1023].
- decanoate + CoA + atp -> amp + decanoyl-coa + pyrophosphate in the cytosol. acyl coa transferase (c10:0), encoded by ACIAD_RS08385 [ACIAD1818] or ACIAD_RS01110 [ACIAD0235] or ACIAD_RS07950 [ACIAD1724] or ACIAD_RS09665 [ACIAD2106].
- fad + decanoyl-coa -> trans-dec-2-enoyl-coa + fadh2 in the cytosol. acyl-coa dehydrogenase (c10:0), encoded by ACIAD_RS02080 [ACIAD0452] or ACIAD_RS14785 [ACIAD3262] or ACIAD_RS11520 [ACIAD2537] or ACIAD_RS10420 [ACIAD2277] or ACIAD_RS08685 [ACIAD1886] or ACIAD_RS08400 [ACIAD1821] or ACIAD_RS08390 [ACIAD1819] or ACIAD_RS07835 [ACIAD1700] or ACIAD_RS07800 [ACIAD1693] or ACIAD_RS07375 [ACIAD1607] or ACIAD_RS06525 [ACIAD1413] or ACIAD_RS02840 [ACIAD0623] or ACIAD_RS02845 [ACIAD0624] or ACIAD_RS01980 [ACIAD0428] or ACIAD_RS01975 [ACIAD0427] or ACIAD_RS07945 [ACIAD1723] or ACIAD_RS10200 [ACIAD2226] or ACIAD_RS14455 [ACIAD3191] or ACIAD_RS07180 [ACIAD1566].
- trans-dec-2-enoyl-coa + h2o -> 3-hydroxydecanoyl-coa in the cytosol. enoyl-coa hydratase (c10:0), encoded by ACIAD_RS07795 [ACIAD1692] or ACIAD_RS07960 [ACIAD1726] or ACIAD_RS08395 [ACIAD1820] or ACIAD_RS08435 [ACIAD1829] or ACIAD_RS10750 [ACIAD2351] or ACIAD_RS13895 [ACIAD3073] or ACIAD_RS07385 [ACIAD1609] or fadB [ACIAD0335] or ACIAD_RS07380 [ACIAD1608] or ACIAD_RS07840 [ACIAD1701] or ACIAD_RS07175 [ACIAD1565] or ACIAD_RS11040 [ACIAD2416].
- 3-hydroxydecanoyl-coa + nad -> nadh + 3-oxodecanoyl-coa in the cytosol. hydroxyacyl-coa dehydrogenase (c10:0), encoded by fadB [ACIAD0335] or ACIAD_RS07175 [ACIAD1565] or ACIAD_RS11040 [ACIAD2416].
- 5-carboxypentanoyl-coa + fad -> fadh2 + trans-2,3-dehydroadipyl-coa in the cytosol. dicarboxylate acyl-coa dehydrogenase (c6:0), encoded by ACIAD_RS07800 [ACIAD1693].
- fad + dodecanoyl-coa -> trans-dodec-2-enoyl-coa + fadh2 in the cytosol. acyl-coa dehydrogenase (c12:0), encoded by ACIAD_RS02080 [ACIAD0452] or ACIAD_RS14785 [ACIAD3262] or ACIAD_RS11520 [ACIAD2537] or ACIAD_RS10420 [ACIAD2277] or ACIAD_RS08685 [ACIAD1886] or ACIAD_RS08400 [ACIAD1821] or ACIAD_RS08390 [ACIAD1819] or ACIAD_RS07835 [ACIAD1700] or ACIAD_RS07800 [ACIAD1693] or ACIAD_RS07375 [ACIAD1607] or ACIAD_RS06525 [ACIAD1413] or ACIAD_RS02840 [ACIAD0623] or ACIAD_RS02845 [ACIAD0624] or ACIAD_RS01980 [ACIAD0428] or ACIAD_RS01975 [ACIAD0427] or ACIAD_RS07945 [ACIAD1723] or ACIAD_RS10200 [ACIAD2226] or ACIAD_RS14455 [ACIAD3191] or ACIAD_RS07180 [ACIAD1566].
- trans-dodec-2-enoyl-coa + h2o -> 3-hydroxydodecanoyl-coa in the cytosol. enoyl-coa hydratase (c12:0), encoded by ACIAD_RS07795 [ACIAD1692] or ACIAD_RS07960 [ACIAD1726] or ACIAD_RS08395 [ACIAD1820] or ACIAD_RS08435 [ACIAD1829] or ACIAD_RS10750 [ACIAD2351] or ACIAD_RS13895 [ACIAD3073] or ACIAD_RS07385 [ACIAD1609] or fadB [ACIAD0335] or ACIAD_RS07380 [ACIAD1608] or ACIAD_RS07840 [ACIAD1701] or ACIAD_RS07175 [ACIAD1565] or ACIAD_RS11040 [ACIAD2416].
- nad + 3-hydroxydodecanoyl-coa -> nadh + 3-oxododecanoyl-coa in the cytosol. 3oxoacyl-coa thiolase (c10:0), encoded by fadB [ACIAD0335] or ACIAD_RS07175 [ACIAD1565] or ACIAD_RS11040 [ACIAD2416].
- dodecanoyl-coa + h2o -> dodecanoate + CoA in the cytosol. acyl-coa thiolase (c12:0), encoded by ACIAD_RS01595 [ACIAD0341] or ACIAD_RS14650 [ACIAD3231] or ACIAD_RS04715 [ACIAD1023].
- dodecanoate + CoA + atp -> amp + pyrophosphate + dodecanoyl-coa in the cytosol. acyl coa transferase (c12:0), encoded by ACIAD_RS08385 [ACIAD1818] or ACIAD_RS01110 [ACIAD0235] or ACIAD_RS07950 [ACIAD1724] or ACIAD_RS09665 [ACIAD2106].
- protocatechualdehyde + nad + h2o <-> nadh + protocatechuate in the cytosol. protocatechualdehyde dehydrogenase, encoded by ACIAD_RS07955 [ACIAD1725].
- o2 + protocatechuate -> 3-carboxy-cis,cis-muconate in the cytosol. protocatechuate 3,4-dioxygenase, encoded by pcaH [ACIAD1711] and pcaG [ACIAD1712].
- cis-hexadec-7-enoyl-coa + nadph <-> nadp + CoA + cis-hexadec-7-enal in the cytosol. fatty acyl-coa reductase (c16:1(c7)), encoded by ACIAD_RS15310 [ACIAD3383].
- cis-hexadec-7-enal + nadh <-> nad + cis-hexadec-7-enol in the cytosol. long chain aldehyde reductase (c16:1(c7)), no gene assigned.
- cis-hexadec-7-enoyl-coa + h2o -> cis-hexadec-7-enoate + CoA in the cytosol. acyl-coa thiolase (c16:1(c7)), encoded by ACIAD_RS01595 [ACIAD0341] or ACIAD_RS14650 [ACIAD3231] or ACIAD_RS04715 [ACIAD1023].
- cis-hexadec-7-enoate + CoA + atp -> amp + cis-hexadec-7-enoyl-coa + pyrophosphate in the cytosol. acyl coa transferase (c16:1(c7)), encoded by ACIAD_RS08385 [ACIAD1818] or ACIAD_RS01110 [ACIAD0235] or ACIAD_RS07950 [ACIAD1724] or ACIAD_RS09665 [ACIAD2106].
- fad + cis-hexadec-7-enoyl-coa -> fadh2 + trans,cis-hexadec-2,7-enoyl-coa in the cytosol. acyl-coa dehydrogenase (c16:1(c7)), encoded by ACIAD_RS02080 [ACIAD0452] or ACIAD_RS14785 [ACIAD3262] or ACIAD_RS11520 [ACIAD2537] or ACIAD_RS10420 [ACIAD2277] or ACIAD_RS08685 [ACIAD1886] or ACIAD_RS08400 [ACIAD1821] or ACIAD_RS08390 [ACIAD1819] or ACIAD_RS07835 [ACIAD1700] or ACIAD_RS07800 [ACIAD1693] or ACIAD_RS07375 [ACIAD1607] or ACIAD_RS06525 [ACIAD1413] or ACIAD_RS02840 [ACIAD0623] or ACIAD_RS02845 [ACIAD0624] or ACIAD_RS01980 [ACIAD0428] or ACIAD_RS01975 [ACIAD0427] or ACIAD_RS07945 [ACIAD1723] or ACIAD_RS10200 [ACIAD2226] or ACIAD_RS14455 [ACIAD3191] or ACIAD_RS07180 [ACIAD1566].
- h2o + trans,cis-hexadec-2,7-enoyl-coa -> cis-3-hydroxyhexadec-7-enoyl-coa in the cytosol. enoyl-coa hydratase (c16:1(c7)), encoded by ACIAD_RS07795 [ACIAD1692] or ACIAD_RS07960 [ACIAD1726] or ACIAD_RS08395 [ACIAD1820] or ACIAD_RS08435 [ACIAD1829] or ACIAD_RS10750 [ACIAD2351] or ACIAD_RS13895 [ACIAD3073] or ACIAD_RS07385 [ACIAD1609] or fadB [ACIAD0335] or ACIAD_RS07380 [ACIAD1608] or ACIAD_RS07840 [ACIAD1701] or ACIAD_RS07175 [ACIAD1565] or ACIAD_RS11040 [ACIAD2416].
- cis-3-hydroxyhexadec-7-enoyl-coa + nad -> nadh + cis-3-oxohexadec-7-enoyl-coa in the cytosol. hydroxyacyl-coa dehydrogenase (c16:1(c7)), encoded by fadB [ACIAD0335] or ACIAD_RS07175 [ACIAD1565] or ACIAD_RS11040 [ACIAD2416].
- l-cysteine + dethiobiotin <-> l-alanine + biotin in the cytosol. biotin synthase, encoded by bioB [ACIAD2045].
- 1-deoxy-d-xylulose 5-phosphate + l-tyrosine + l-cysteine + atp <-> amp + l-alanine + 4-hydroxybenzyl alcohol + 4-methyl-5-(beta-hydroxyethyl)thiazole phosphate + pyrophosphate + co2 + h2o in the cytosol. thiazole phosphate synthesis, encoded by ACIAD_RS06005 [ACIAD1308] and thiS [ACIAD1309] and ACIAD_RS11020 [ACIAD2411] and ACIAD_RS06480 [ACIAD1404].
- 4-methyl-5-(beta-hydroxyethyl)thiazole phosphate + 4-amino-5-hydroxymethyl-2-methylpyrimidine-pyrophosphate <-> thiamine-phosphate + pyrophosphate in the cytosol. thiamine-phosphate pyrophosphorylase, encoded by thiE [ACIAD1200].
- h2o + ttp -> dtmp + pyrophosphate in the cytosol. dttp pyrophosphorylase, encoded by mazG [ACIAD3065].
- dtmp + h2o -> phosphate + thymidine in the cytosol. dtmp nucleotidase, encoded by ACIAD_RS00065 [ACIAD0015] or surE [ACIAD1227].
- 2,3-butanediol + nad <-> nadh + acetoin in the cytosol. (r,r)-butanediol dehydrogenase, encoded by ACIAD_RS04705 [ACIAD1021].
- nad + acetoin + CoA -> acetaldehyde + h+ + nadh + acetyl-coa in the cytosol. acetoin dehydrogenase, encoded by (ACIAD_RS04685 [ACIAD1017] and ACIAD_RS04690 [ACIAD1018]) and ACIAD_RS04695 [ACIAD1019] and (lpdA [ACIAD1020] or lpdA [ACIAD2874]).
- dgmp + h2o -> phosphate + deoxyguanosine in the cytosol. dgmp nucleotidase, encoded by ACIAD_RS00065 [ACIAD0015] or surE [ACIAD1227].
- 4-hydroxybenzylacetate + h2o -> 4-hydroxybenzyl alcohol + acetate in the cytosol. 4-hydroxybenzylacetate esterase, encoded by areA [ACIAD1428].
- salicylacetate + h2o -> salicyl alcohol + acetate in the cytosol. salicylacetate esterase, encoded by areA [ACIAD1428].
- salicyl alcohol + nad <-> salicylaldehyde + nadh in the cytosol. salicyl alcohol dehydrogenase, encoded by areB [ACIAD1429] or ACIAD_RS07235 [ACIAD1578].
- 3-dehydroquinate <-> 3-dehydro-shikimate + h2o in the periplasm. 3-dehydroquinate dehydratase, encoded by aroD [ACIAD1713].
- 2,3-bis(3-hydroxymyristoyl)-beta-d-glucosaminyl 1-phosphate + udp-2,3-bis(3-hydroxymyristoyl)glucosamine -> lipid a disaccharide + udp in the cytosol. lipid-a-disaccharide synthase, encoded by lpxB [ACIAD2324].
- 0.735 generic l-1-phosphatidyl-ethanolamine + 0.116 generic l-1-phosphatidyl-glycerol + 0.149 cardiolipin <-> 0.8359 generic phospholipid (mass) in the cytosol. generic phospholipid assembly, no gene assigned.
- ubiquinone(40) + succinate <-> fumarate + ubiquinol(40) in the cytosol. succinate dehydrogenase, encoded by sdhC [ACIAD2882] and sdhD [ACIAD2881] and sdhA [ACIAD2880] and ACIAD_RS12990 [ACIAD2879].
- suberate + CoA + atp -> amp + pyrophosphate + 7-carboxyheptanoyl-coa in the cytosol. dicarboxylate acyl coa transferase (c8:0), encoded by ACIAD_RS07810 [ACIAD1695] and ACIAD_RS07815 [ACIAD1696].
- nad + phospho-hydroxy-threonine -> 1-amino-propan-2-one-3-phosphate in the cytosol. 4- (phosphohydroxy)-l-threonine dehydrogenase, encoded by pdxA [ACIAD3010].
- nad + 5-methyl-thf <-> nadh + 5,10-methylene-thf in the cytosol. 5,10-methylenetetrahydrofolate reductase (fadh), encoded by metF [ACIAD2283].
- triacylglycerol <-> 0.8205 triacylglycerol (mass) in the cytosol. conversion to ""mass"" metabolite of triacylglycerol, no gene assigned.
- h2o + dcmp -> phosphate + deoxycytidine in the cytosol. dcmp nucleotidase, encoded by ACIAD_RS00065 [ACIAD0015] or surE [ACIAD1227].
- o2 + dihydroorotate -> h2o2 + orotate in the cytosol. dihydroorotate oxidase, encoded by ACIAD_RS06070 [ACIAD1321].
- 0.299 ctp + 0.222 gtp + 0.259 utp + 0.62 atp -> 0.4 phosphate + 0.319 generic rna (mass) + pyrophosphate + 0.4 adp in the cytosol. rna synthesis reaction, no gene assigned.
- o2 + l-aspartate + h2o -> nh4+ + oxaloacetate + h2o2 in the cytosol. l-aspartate oxidase (producing oxaloacetate), encoded by nadB [ACIAD2587].
- 0.298 datp + 0.202 dctp + 1.37 atp + 0.202 dgtp + 0.298 ttp -> 1.37 phosphate + 0.3087 generic dna (mass) + pyrophosphate + 1.37 adp in the cytosol. dna synthesis reaction, no gene assigned.
- utp + h2o -> pyrophosphate + ump in the cytosol. utp pyrophosphorylase, encoded by mazG [ACIAD3065].
- ump + h2o -> phosphate + uridine in the cytosol. ump nucleotidase, encoded by ACIAD_RS00065 [ACIAD0015] or surE [ACIAD1227].
- ump + atp <-> udp + adp in the cytosol. ump kinase, encoded by pyrH [ACIAD1372].
- propane aldoxime -> h2o + propane nitrile in the cytosol. propionaldoxime aldoxime dehydratase, encoded by oxdA [ACIAD1620].
- h2o + propane nitrile -> propane amide in the cytosol. propane nitrile hydratase, encoded by nthB [ACIAD1615] and nthA [ACIAD1616].
- h2o + propane amide -> nh4+ + propionate in the cytosol. propanamide amidase, encoded by ACIAD_RS07425 [ACIAD1618].
- pyruvate + ubiquinone(40) + h2o -> ubiquinol(40) + co2 + acetate in the cytosol. pyruvate dehydrogenase (cytochrome), encoded by ACIAD_RS15300 [ACIAD3381].
- fad + l-proline -> l-delta1-pyrroline-5-carboxylate + fadh2 in the cytosol. proline dehydrogenase, encoded by putA [ACIAD1646].
- nadp + 2,5-dioxopentanoate + h2o <-> 2-oxoglutarate + nadph in the cytosol. 2,5-dioxovalerate dehydrogenase, encoded by ACIAD_RS00615 [ACIAD0131].
- l-aspartate-semialdehyde + l-glutamate <-> 2-oxoglutarate + l-2,4-diaminobutanoate in the cytosol. diaminobutyrate-2-oxoglutarate transaminase, encoded by ACIAD_RS05570 [ACIAD1210].
- l-2,4-diaminobutanoate -> co2 + 1,3-diaminopropane in the cytosol. l-2,4-diaminobutyrate decarboxylase, encoded by ACIAD_RS05575 [ACIAD1211].